Palmitoyl-CoA (cpd00134) in ModelSEED biochemistry

formula C37H62N7O17P3S, charge -4, mass 1002.0; SMILES CCCCCCCCCCCCCCCC(=O)SCCNC(=O)CCNC(=O)[C@H](O)C(C)(C)COP(=O)([O-])OP(=O)([O-])OC[C@H]1O[C@@H](n2cnc3c(N)ncnc32)[C@H](O)[C@@H]1OP(=O)([O-])[O-]; InChIKey MNBKLUUYKPBKDU-BBECNAHFSA-J

Synonyms: 3'-phosphonatoadenosine 5'-(3-{(3R)-4-[(3-{[2-(hexadecanoylsulfanyl)ethyl]amino}-3-oxopropyl)amino]-3-hydroxy-2,2-dimethyl-4-oxobutyl} diphosphate); Hexadecanoyl-CoA; PalCoA; Palmitoyl-CoA (n-C16:0CoA); hexadecanoyl CoA; hexadecanoyl-CoA; palmitoyl CoA; palmitoyl coenzyme A

KEGG C00154; MetaCyc PALMITYL-COA; ChEBI 57379; BiGG pmtcoa

Formed in:
- NAD + CoA + Hexadecanal <=> NADH + H+ + Palmitoyl-CoA (rxn00944, EC 1.2.1.42)
- NADPH + H+ + (2E)-Hexadecenoyl-CoA => NADP + Palmitoyl-CoA (rxn00945, EC 1.3.1.38, 1.3.1.8)
- FADH2 + (2E)-Hexadecenoyl-CoA => FAD + Palmitoyl-CoA (rxn00946, EC 1.3.3.6, 1.3.8.9)
- ATP + CoA + Palmitate <=> PPi + AMP + Palmitoyl-CoA (rxn00947, EC 6.2.1.3)
- CoA + H+ + hexadecanoyl-acp <=> Palmitoyl-CoA + ACP (rxn05458)
- NADH + H+ + (2E)-Hexadecenoyl-CoA => NAD + Palmitoyl-CoA (rxn05732)
- ATP [inside] + CoA [inside] + H+ [inside] + Palmitate [outside] <=> PPi [inside] + AMP [inside] + H+ [outside] + Palmitoyl-CoA [inside] (rxn08452, EC 6.2.1.3)
- CoA + 3-Oxostearoyl-CoA <=> Acetyl-CoA + Palmitoyl-CoA (rxn08767, EC 2.3.1.16)
- 2 NADPH + 3 H+ + Malonyl-CoA + Myristoyl-CoA <=> H2O + 2 NADP + CoA + CO2 + Palmitoyl-CoA (rxn09431)
- H2O [inside] + ATP [inside] + Palmitoyl-CoA [outside] => ADP [inside] + Phosphate [inside] + H+ [inside] + Palmitoyl-CoA [inside] (rxn09849)
- CoA + 3-keto-C18-CoA <=> Acetyl-CoA + Palmitoyl-CoA (rxn13050)
- NADPH + H+ + trans-2-C16-CoA <=> NADP + Palmitoyl-CoA (rxn13100)
- ATP [inside] + CoA [inside] + Palmitate [outside] <=> PPi [inside] + AMP [inside] + Palmitoyl-CoA [inside] (rxn13829)
- H2O [inside] + ATP [inside] + Palmitoyl-CoA [inside] => ADP [inside] + Phosphate [inside] + H+ [inside] + Palmitoyl-CoA [outside] (rxn18904, EC 3.6.3.47)
- H2O [inside] + ATP [inside] + Palmitoyl-CoA [inside] => ADP [inside] + Phosphate [inside] + H+ [outside] + Palmitoyl-CoA [outside] (rxn27599, EC 3.6.3.47)
- Palmitoyl-CoA [inside] <=> Palmitoyl-CoA [outside] (rxn31566)
- CoA + H+ + Palmitoyl-ACP <=> Palmitoyl-CoA + ACP (rxn41020)
- ATP [inside] + CoA [inside] + H+ [outside] + Palmitate [outside] <=> PPi [inside] + AMP [inside] + H+ [inside] + Palmitoyl-CoA [inside] (rxn53196)
- CoA + a palmitoyl-[acp domain within a fatty acid synthase] <=> Palmitoyl-CoA + a holo-[acyl carrier protein] domain within a fatty acid synthase (rxn57505)
Consumed in:
- H2O + Palmitoyl-CoA => CoA + H+ + Palmitate (rxn00943, EC 3.1.2.2, 3.1.2.22)
- L-Serine + H+ + Palmitoyl-CoA <=> CoA + CO2 + 3-Dehydrosphinganine (rxn00948, EC 2.3.1.50)
- Palmitoyl-CoA + Carnitine <=> CoA + L-Palmitoylcarnitine (rxn01409, EC 2.3.1.21)
- Palmitoyl-CoA + Glycoprotein <=> CoA + N-Palmitoylglycoprotein (rxn01432, EC 2.3.1.96)
- Palmitoyl-CoA + Retinol => CoA + Retinol palmitate (rxn01701, EC 2.3.1.76)
- Palmitoyl-CoA + Ecdysone <=> CoA + Ecdysone palmitate (rxn01708, EC 2.3.1.139)
- Palmitoyl-CoA + Mucus glycoprotein <=> CoA + O-Palmitoylglycoprotein (rxn02824, EC 2.3.1.142)
- 0.1 Palmitoyl-CoA + 0.03 strcoa + 0.03 Myristoyl-CoA + 0.01 1ag3p_BS + 0.07 fa11coa + 0.17 fa12coa + 0.01 fa1coa + 0.2 fa3coa + 0.34 fa4coa + 0.05 fa6coa <=> CoA + 0.01 1,2-diacyl-sn-glycerol 3-phosphate (rxn05254, EC 2.3.1.51)
- Glycerol-3-phosphate + 0.1 Palmitoyl-CoA + 0.03 strcoa + 0.03 Myristoyl-CoA + 0.07 fa11coa + 0.17 fa12coa + 0.01 fa1coa + 0.2 fa3coa + 0.34 fa4coa + 0.05 fa6coa <=> CoA + 0.84 H+ + 0.01 1ag3p_BS (rxn05269, EC 2.3.1.15)
- Palmitoyl-CoA + A <=> (2E)-Hexadecenoyl-CoA + AH2 (rxn05956)
- Palmitoyl-CoA + Dolichol <=> CoA + Dolichyl palmitate (rxn06104, EC 2.3.1.123)
- Palmitoyl-CoA + Myelin proteolipid <=> CoA + O-Palmitoyl-[myelin proteolipid] (rxn06559, EC 2.3.1.100)
- Palmitoyl-CoA => CoA (rxn06998, EC 2.3.-.-)
- H+ + Malonyl-CoA + Palmitoyl-CoA <=> CoA + CO2 + 3-Oxostearoyl-CoA (rxn07572, EC 2.3.1.-, 2.3.1.199)
- 2 NADPH + 3 H+ + Malonyl-CoA + Palmitoyl-CoA => H2O + 2 NADP + CoA + CO2 + strcoa (rxn09427)
- NADPH + O2 + 2 H+ + Palmitoyl-CoA <=> 2 H2O + NADP + Hexadecenoyl-CoA (rxn09459)
- O2 + Palmitoyl-CoA => H2O2 + (2E)-Hexadecenoyl-CoA (rxn09476, EC 1.3.3.6)
- 0.27 Palmitoyl-CoA + 0.05 strcoa + 0.06 Lauroyl-CoA + 0.1 Myristoyl-CoA + 0.02 Decanoyl-CoA + 0.01 1,2-Diacylglycerol, yeast-specific + 0.17 Hexadecenoyl-CoA + 0.09 Octadecynoyl-CoA + 0.24 Octadecenoyl-CoA <=> CoA + 0.01 Triglyceride (rxn09491)
- Glycerone-phosphate + 0.27 Palmitoyl-CoA + 0.05 strcoa + 0.06 Lauroyl-CoA + 0.1 Myristoyl-CoA + 0.02 Decanoyl-CoA + 0.17 Hexadecenoyl-CoA + 0.09 Octadecynoyl-CoA + 0.24 Octadecenoyl-CoA <=> CoA + 0.01 1-Acyl-glycerone 3-phosphate, yeast-specific (rxn09547)
- Glycerol-3-phosphate + 0.27 Palmitoyl-CoA + 0.05 strcoa + 0.06 Lauroyl-CoA + 0.1 Myristoyl-CoA + 0.02 Decanoyl-CoA + 0.17 Hexadecenoyl-CoA + 0.09 Octadecynoyl-CoA + 0.24 Octadecenoyl-CoA <=> CoA + 0.01 1-Acyl-sn-glycerol 3-phosphate (rxn09548)
- 0.27 Palmitoyl-CoA + 0.05 strcoa + 0.01 1-Acyl-sn-glycerol 3-phosphate + 0.06 Lauroyl-CoA + 0.1 Myristoyl-CoA + 0.02 Decanoyl-CoA + 0.17 Hexadecenoyl-CoA + 0.09 Octadecynoyl-CoA + 0.24 Octadecenoyl-CoA <=> CoA + 0.01 Phosphatidate, yeast-specific (rxn09555)
- H+ + Glycerol-3-phosphate + Palmitoyl-CoA <=> CoA + 1-hexadecanoyl-sn-glycerol 3-phosphate (rxn10202, EC 2.3.1.15)
- Palmitoyl-CoA + 1-hexadecanoyl-sn-glycerol 3-phosphate <=> CoA + 1,2-dihexadecanoyl-sn-glycerol 3-phosphate (rxn10211, EC 2.3.1.51)
- 0.1 Palmitoyl-CoA + 0.03 strcoa + 0.03 Myristoyl-CoA + 0.01 1ag3p_BS + 0.07 Iso-C17:0 CoA + 0.17 Anteiso-C17:0 CoA + 0.01 Iso-C14:0 CoA + 0.2 Iso-C15:0 CoA + 0.34 Anteiso-C15:0 CoA + 0.05 Iso-C16:0 CoA <=> CoA + 0.01 1,2-diacyl-sn-glycerol 3-phosphate (rxn10403, EC 2.3.1.51)
- Glycerol-3-phosphate + 0.1 Palmitoyl-CoA + 0.03 strcoa + 0.03 Myristoyl-CoA + 0.07 Iso-C17:0 CoA + 0.17 Anteiso-C17:0 CoA + 0.01 Iso-C14:0 CoA + 0.2 Iso-C15:0 CoA + 0.34 Anteiso-C15:0 CoA + 0.05 Iso-C16:0 CoA <=> CoA + 0.84 H+ + 0.01 1ag3p_BS (rxn10410, EC 2.3.1.15)
- Palmitoyl-CoA + phosphatidylinositol mannoside di-mannose (tuberculosis) <=> CoA + acyl phosphatidylinositol mannoside di-mannose (tuberculosis) (rxn10732)
- Palmitoyl-CoA + acyl phosphatidylinositol mannoside di-mannose (tuberculosis) <=> CoA + di-acyl phosphatidylinositol mannoside di-mannose (tuberculosis) (rxn10763)
- Palmitoyl-CoA + phosphatidylinositol mannoside (tuberculosis) <=> CoA + acyl phosphatidylinositol mannoside (tuberculosis) (rxn10764)
- Palmitoyl-CoA + 11-cis-Retinol <=> CoA + 11-cis-Retinyl palmitate (rxn11892, EC 2.3.1.76)
- 0.717 Palmitoyl-CoA + 0.06 strcoa + 0.022 Myristoyl-CoA + 0.052 cis-hexadec-7-enoyl-coa + 0.149 cis-octadec-9-enoyl-coa <=> generic acyl-coa for triacylglycerols (rxn12343)
- 0.24 Palmitoyl-CoA + 0.315 cis-hexadec-7-enoyl-coa + 0.445 cis-octadec-9-enoyl-coa <=> generic acyl-coa for wax esters (rxn12349)
- NADPH + H+ + Palmitoyl-CoA <=> NADP + CoA + Hexadecanal (rxn12352)
- H+ + Malonyl-CoA + Palmitoyl-CoA <=> CoA + CO2 + 3-keto-C18-CoA (rxn12902)
- O2 + 2 H+ + Palmitoyl-CoA <=> 2 H2O + hexadecanoyl-9-ene-CoA (rxn13042)
- 0.18873 Palmitoyl-CoA + 0.02997 Lauroyl-CoA + 0.053571 Myristoyl-CoA + 0.031552 Decanoyl-CoA + 0.47654 hexadecanoyl-9-ene-CoA + 0.12368 octadecanoyl-9-ene-CoA + 0.077912 octadecanoyl-CoA + 0.018042 tetradecanoyl-9-ene-CoA <=> CoA + acyl-acid (rxn13048)
- 0.15423 Palmitoyl-CoA + 0.008277 Lauroyl-CoA + 0.019114 Myristoyl-CoA + 0.00829 Decanoyl-CoA + 0.60495 hexadecanoyl-9-ene-CoA + 0.1619 octadecanoyl-9-ene-CoA + 0.037531 octadecanoyl-CoA + 0.005707 tetradecanoyl-9-ene-CoA <=> Acyl-CoA (rxn13049)
- O2 + Palmitoyl-CoA <=> H2O2 + trans-2-C16-CoA (rxn13063)
- 0.02 Palmitoyl-CoA + 0.03 strcoa + 0.015 Myristoyl-CoA + 0.01 Episterol + 0.655 Hexadecenoyl-CoA + 0.01 Hexacosanoyl-CoA + 0.27 Octadecenoyl-CoA <=> CoA + 0.935 H+ + 0.01 episterol ester, yeast-specific (rxn13254)
- 0.02 Palmitoyl-CoA + 0.03 strcoa + 0.01 Ergosterol + 0.015 Myristoyl-CoA + 0.655 Hexadecenoyl-CoA + 0.01 Hexacosanoyl-CoA + 0.27 Octadecenoyl-CoA <=> CoA + 0.01 ergosterol-ester (rxn13257)
- 0.02 Palmitoyl-CoA + 0.03 strcoa + 0.015 Myristoyl-CoA + 0.01 Fecosterol + 0.655 Hexadecenoyl-CoA + 0.01 Hexacosanoyl-CoA + 0.27 Octadecenoyl-CoA <=> CoA + 0.935 H+ + 0.01 fecosterol ester, yeast-specific (rxn13287)
- 0.02 Palmitoyl-CoA + 0.03 strcoa + 0.01 Lanosterol + 0.015 Myristoyl-CoA + 0.655 Hexadecenoyl-CoA + 0.01 Hexacosanoyl-CoA + 0.27 Octadecenoyl-CoA <=> CoA + 0.935 H+ + 0.01 lanosterol ester, yeast-specific (rxn13335)
- 0.27 Palmitoyl-CoA + 0.05 strcoa + 0.06 Lauroyl-CoA + 0.1 Myristoyl-CoA + 0.02 Decanoyl-CoA + 0.17 Hexadecenoyl-CoA + 0.09 Octadecynoyl-CoA + 0.24 Octadecenoyl-CoA + 0.01 1-Acyl-sn-glycerol-3-phosphocholine, yeast-specific <=> CoA + 0.01 Lecithin (rxn13342)
- 0.02 Palmitoyl-CoA + 0.03 strcoa + 0.015 Myristoyl-CoA + 0.01 Zymosterol + 0.655 Hexadecenoyl-CoA + 0.01 Hexacosanoyl-CoA + 0.27 Octadecenoyl-CoA <=> CoA + 0.935 H+ + 0.01 zymosterol ester, yeast-specific (rxn13416)
- Palmitoyl-CoA + Myelin-proteolipids <=> CoA + Palmitoyl-Myelin-proteolipids (rxn17444, EC 2.3.1.100)
- Palmitoyl-CoA + DOLICHOL <=> CoA + Dolichyl palmitate (rxn19638, EC 2.3.1.123)
- Palmitoyl-CoA + Glycoproteins <=> H2O + CoA + N-palmitoylglycoproteins (rxn19865, EC 2.3.1.96)
- O2 + 2 H+ + Palmitoyl-CoA + 2 FERROCYTOCHROME-B5 <=> 2 H2O + 16:1-delta9-CoA + 2 FERRICYTOCHROME-B5 (rxn21018, EC 1.14.99.1)
- Glycerol-3-phosphate + Palmitoyl-CoA <=> CoA + 1-Palmitoylglycerol 3-phosphate (rxn28237, EC 2.3.1.15)
- Palmitoyl-CoA + (GlcN)1(Ino-P)1 <=> CoA + (GlcN)1(Ino(acyl)-P)1 (rxn31480)
- Palmitoyl-CoA + G00144 <=> CoA + G00145 (rxn34311)
- Palmitoyl-CoA + 1,2-Diacyl-sn-glycerol (1-hexadecanoyl,2-(11Z)-octadecenoyl, 16:0/18:1(11Z)) <=> CoA + Triacylglycerol (16:0/18:1(11Z)/16:0) (rxn34799)
- Palmitoyl-CoA + 1,2-Diacyl-sn-glycerol (1-hexadecanoyl,2-(9Z)-octadecenoyl, 16:0/18:1(9Z)) <=> CoA + Triacylglycerol (16:0/18:1(9Z)/16:0) (rxn34805)
- Palmitoyl-CoA + 1,2-Diacyl-sn-glycerol (1-octadecanoyl,2-(9Z)-octadecenoyl, 18:0/18:1(9Z)) <=> CoA + Triacylglycerol (18:0/18:1(9Z)/16:0) (rxn34811)
- Palmitoyl-CoA + 1,2-Diacyl-sn-glycerol (1,2-di-(11Z)-octadecenoyl, 18:1(11Z)/18:1(11Z)) <=> CoA + Triacylglycerol (18:1(11Z)/18:1(11Z)/16:0) (rxn34817)
- Palmitoyl-CoA + 1,2-Diacyl-sn-glycerol (1-(11Z)-octadecenoyl,2-(9Z)-octadecenoyl, 18:1(11Z)/18:1(9Z)) <=> CoA + Triacylglycerol (18:1(11Z)/18:1(9Z)/16:0) (rxn34823)
- Palmitoyl-CoA + 1,2-Diacyl-sn-glycerol (1-(9Z)-octadecenoyl,2-(11Z)-octadecenoyl, 18:1(9Z)/18:1(11Z)) <=> CoA + Triacylglycerol (18:1(9Z)/18:1(11Z)/16:0) (rxn34829)
- Palmitoyl-CoA + 1,2-Diacyl-sn-glycerol (1,2-di-(9Z)-octadecenoyl, 18:1(9Z)/18:1(9Z)) <=> CoA + Triacylglycerol (18:1(9Z)/18:1(9Z)/16:0) (rxn34835)
- Palmitoyl-CoA + 1-octadec-11-enoyl-sn-glycerol 3-phosphate <=> CoA + 1-(11Z)-octadecenoyl,2-hexadecanoyl-sn-glycerol 3-phosphate (rxn34859)
- Palmitoyl-CoA + 1-octadec-9-enoyl-sn-glycerol 3-phosphate <=> CoA + 1-(9Z)-octadecenoyl,2-hexadecanoyl-sn-glycerol 3-phosphate (rxn34862)
- Palmitoyl-CoA + 1,2-dipalmitoylglycerol <=> CoA + glycerol tripalmitate (rxn36691, EC 2.3.1.20)
- Palmitoyl-CoA + 1-Palmitoylglycerol 3-phosphate <=> CoA + dipalmitoyl phosphatidate (rxn37217, EC 2.3.1.51)
- Palmitoyl-CoA + Protein L-cysteine <=> CoA + S-Palmitoylprotein (rxn40272, EC 2.3.1.225)
- Palmitoyl-CoA + ACYL-SN-GLYCEROL-3P <=> CoA + 2-Palmitoyl-L-Phosphatidate (rxn41238)
- NADPH + O2 + H+ + Palmitoyl-CoA => H2O + NADP + 16-hydroxy-hexadecanoyl-CoA (rxn41276)
- Palmitoyl-CoA + Myosin light chain <=> CoA + O-Palmitoylglycoprotein (rxn42036, EC 2.3.1.142)
- O2 + 2 H+ + Palmitoyl-CoA + 2 FERROCYTOCHROME-B5 <=> 2 H2O + 2 FERRICYTOCHROME-B5 + (11Z)-hexadecenoyl-CoA (rxn42762)
- O2 + 2 H+ + Palmitoyl-CoA + 2 FERROCYTOCHROME-B5 <=> 2 H2O + 2 FERRICYTOCHROME-B5 + (6Z)-hexadec-6-enoyl-CoA (rxn44736)
- Palmitoyl-CoA + PROT-CYS <=> CoA + S-palmitoyl-L-cysteine-in-proteins (rxn45003, EC 2.3.1.225)
- O2 + 2 H+ + Palmitoyl-CoA + 2 FERROCYTOCHROME-B5 <=> 2 H2O + 2 FERRICYTOCHROME-B5 + (14Z)-hexadec-14-enoyl-CoA (rxn45230, EC 1.14.19.32)
- Palmitoyl-CoA + BCCP-monomers <=> CoA + H+ + N-palmitoylglycoproteins (rxn45585)
- O2 + 2 H+ + Palmitoyl-CoA + 2 FERROCYTOCHROME-B5 <=> 2 H2O + 2 FERRICYTOCHROME-B5 + (14E)-hexadec-14-enoyl-CoA (rxn45759)
- Palmitoyl-CoA + 2-O-sulfo-alpha,alpha-trehalose <=> CoA + 2'-palmitoyl-2-O-sulfo-alpha,alpha-trehalose (rxn45951, EC 2.3.1.da)
- Palmitoyl-CoA + TRHL <=> CoA + 2-palmitoyl-trehalose (rxn46270)
- Palmitoyl-CoA + 1-Palmitoylglycerophosphocholine <=> CoA + 1,2-dihexadecanoyl-sn-glycero-3-phosphocholine (rxn46894)
- Palmitoyl-CoA + Myelin-proteolipids <=> CoA (rxn46911, EC 2.3.1.100)
- Palmitoyl-CoA + ETF-Oxidized <=> (2E)-Hexadecenoyl-CoA + ETF-Reduced (rxn46915)
- 2 NADPH + 2 H+ + Palmitoyl-CoA <=> 2 NADP + CoA + Hexadecanol (rxn48296)
- Palmitoyl-CoA + di-trans,poly-cis-dolichol <=> CoA + dolichyl hexadecanoate (rxn49085)
- Palmitoyl-CoA + 1-Acyl-sn-glycerol 3-phosphate <=> CoA + 2-Palmitoyl-L-Phosphatidate (rxn50172)
- Glycine + H+ + Palmitoyl-CoA <=> CoA + CO2 + 1-deoxymethyl-3-dehydrosphinganine (rxn50266)
- L-Alanine + H+ + Palmitoyl-CoA <=> CoA + CO2 + 1-deoxy-3-dehydrosphinganine (rxn50282)
- Palmitoyl-CoA + 1-acyl-sn-glycero-3-phosphoglycerol (n-C16:0) <=> CoA + 1,2-dihexadecanoyl-sn-glycero-3-phospho-(1'-sn-glycerol) (rxn50429)
- Palmitoyl-CoA + 1-acyl-sn-glycero-3-phosphoglycerol (n-C14:0) <=> CoA + 1-tetradecanoyl-2-hexadecanoyl-sn-glycero-3-phospho-(1'-sn-glycerol) (rxn50430)
- Palmitoyl-CoA + 1-acyl-sn-glycero-3-phosphoglycerol (n-C18:0) <=> CoA + 1-18:0-2-16:0-phosphatidylglycerol (rxn50431)
- Palmitoyl-CoA + 1-(9Z-octadecenoyl)-sn-glycero-3-phospho-(1'-sn-glycerol) <=> CoA + 1-18:1-2-16:0-phosphatidylglycerol (rxn50432)
- Palmitoyl-CoA + 1-16:0-2-lysophosphatidylinositol <=> CoA + 1,2-dihexadecanoyl-sn-glycero-3-phospho-(1D-myo-inositol) (rxn50434)
- Palmitoyl-CoA + 1-16:0-lysoPE <=> CoA + 1,2-dipalmitoyl-phosphatidyl-ethanolamine (rxn50455)
- Palmitoyl-CoA + Sphinganine <=> CoA + H+ + C16 dihydroceramide (rxn50516)
- Palmitoyl-CoA + L-cysteinyl-[protein] <=> CoA + S-hexadecanoyl-L-cysteinyl-[protein] (rxn50535)
- Palmitoyl-CoA + Sphingoid <=> CoA + H+ + sphing-4-enine-16-ceramide (rxn50536)
- O2 + 2 H+ + Palmitoyl-CoA + 2 Fe(II)-[cytochrome b5] <=> 2 H2O + 16:1-delta9-CoA + 2 Fe(III)-[cytochrome b5] (rxn50574)
- O2 + 2 H+ + Palmitoyl-CoA + 2 Fe(II)-[cytochrome b5] <=> 2 H2O + (6Z)-hexadec-6-enoyl-CoA + 2 Fe(III)-[cytochrome b5] (rxn50593)
- Palmitoyl-CoA + 1-Acyl-sn-glycerol 3-phosphate <=> CoA + 1-(9Z-octadecenoyl)-2-hexadecanoyl-sn-glycero-3-phosphate (rxn50617)
- Palmitoyl-CoA + 1-Oleoylglycerophosphocholine <=> CoA + 1-(9Z-octadecenoyl)-2-hexadecanoyl-sn-glycero-3-phosphocholine (rxn50642)
- Palmitoyl-CoA + 1-(9Z-octadecenoyl)-sn-glycero-3-phospho-L-serine <=> CoA + 1-(9Z)-octadecenoyl-2-hexadecanoyl-sn-glycero-3-phosphoserine (rxn50649)
- Palmitoyl-CoA + 1-dodecanoyl-sn-glycero-3-phosphocholine <=> CoA + 1-dodecanoyl-2-hexadecanoyl-sn-glycero-3-phosphocholine (rxn50667)
- Palmitoyl-CoA + 1-18:0-lysoPC <=> CoA + 1-octadecanoyl-2-hexadecanoyl-sn-glycero-3-phosphocholine (rxn50671)
- Palmitoyl-CoA + 1-14:0-2-lysophosphatidylcholine <=> CoA + 1-tetradecanoyl-2-hexadecanoyl-sn-glycero-3-phosphocholine (rxn50697)
- Palmitoyl-CoA + 1',3'-bis-[1-acyl-sn-glycero-3-phospho]-glycerol <=> CoA + 1'-[1-acyl-2-hexadecanoyl-sn-glycero-3-phospho],3'-[1-acyl,2-hydroxy-sn-glycero-3-phospho]-glycerol (rxn50703)
- Palmitoyl-CoA + 1-Alkenylglycerophosphoethanolamine <=> CoA + 1-O-(1Z)-alkenyl-2-hexadecanoyl-sn-glycero-3-phosphoethanolamine (rxn50718)
- Palmitoyl-CoA + a 1-acyl-sn-glycero-3-phosphoethanolamine <=> CoA + 1-acyl-2-hexadecanoyl-sn-glycero-3-phosphoethanolamine (rxn50721)
- Palmitoyl-CoA + a 1-acyl-sn-glycero-3-phosphocholine <=> CoA + 1-acyl-2-hexadecanoyl-sn-glycero-3-phosphocholine (rxn50727)
- Palmitoyl-CoA + 1-acyl-sn-glycero-3-phospho-(1'-sn-glycerol) <=> CoA + 1-acyl-2-hexadecanoyl-sn-glycero-3-phospho-(1'-sn-glycerol) (rxn50728)
- Palmitoyl-CoA + 1-O-hexadecyl-sn-glycero-3-phosphocholine <=> CoA + 1-O-hexadecyl-2-hexadecanoyl-sn-glycero-3-phosphocholine (rxn50729)
- Palmitoyl-CoA + 1-Alkenylglycerophosphocholine <=> CoA + 1-O-(1Z)-alkenyl-2-hexadecanoyl-sn-glycero-3-phosphocholine (rxn50730)
- Palmitoyl-CoA + 1-O-octadecyl-sn-glycero-3-phosphocholine <=> CoA + 1-O-octadecyl-2-hexadecanoyl-sn-glycero-3-phosphocholine (rxn50731)
- Palmitoyl-CoA + 1-eicosanoyl-sn-glycero-3-phosphocholine <=> CoA + 1-eicosanoyl-2-hexadecanoyl-sn-glycero-3-phosphocholine (rxn50732)
- Palmitoyl-CoA + 2-mono-C18:1 <=> CoA + 1-Hexadecanoyl-2-(9Z-octadecenoyl)-sn-glycerol (rxn50753)
- Palmitoyl-CoA + 1,2-diolein <=> CoA + 1,2-di-(9Z)-octadecenoyl-3-hexadecanoyl-sn-glycerol (rxn50766)
- Palmitoyl-CoA + Hexadecanol <=> CoA + 1-Hexadecyl hexadecanoate (rxn50767)
- Palmitoyl-CoA + hexadecane-1,2-diol <=> CoA + 2-hydroxyhexadecyl hexadecanoate (rxn50768)
- 2 Palmitoyl-CoA + hexadecane-1,2-diol <=> 2 CoA + 1,2-O,O-dihexadecanoyl-1,2-hexadecanediol (rxn50777)
- Palmitoyl-CoA + 1-Hexadecanoyl-2-(9Z-octadecenoyl)-sn-glycerol <=> CoA + 1,3-dihexadecanoyl-2-(9Z-octadecenoyl)glycerol (rxn50790)
- Palmitoyl-CoA + 1'-[1,2-diacyl-sn-glycero-3-phospho],3'-[1-acyl-sn-glycero-3-phospho]-glycerol <=> CoA + 1'-[1,2-diacyl-sn-glycero-3-phospho],3'-[1-acyl,2-hexadecanoyl-sn-glycero-3-phospho]-glycerol (rxn50842)
- Glycerone-phosphate + Palmitoyl-CoA <=> CoA + Palmitoylglycerone phosphate (rxn51234)
- Palmitoyl-CoA + 1-O-hexadecyl-2-acetyl-sn-glycerol <=> CoA + 1-O-hexadecyl-2-acetyl-3-hexadecanoyl-sn-glycerol (rxn51301)
- Palmitoyl-CoA + 1-(9Z-octadecenoyl)-sn-glycero-3-phosphoethanolamine <=> CoA + 1-(9Z-octadecenoyl)-2-hexadecanoyl-sn-glycero-3-phosphoethanolamine (rxn51511)
- Palmitoyl-CoA + 1-Acyl-sn-glycerol 3-phosphate <=> CoA + 1-hexadecanoyl-2-(9Z-octadecenoyl)-sn-glycero-3-phosphate (rxn51566)
- Palmitoyl-CoA + Cholesterol <=> CoA + Cholesteryl palmitate (rxn51605)
- Palmitoyl-CoA + Hexadecasphinganine <=> CoA + H+ + N-hexadecanoylhexadecasphinganine (rxn51643)
- H+ + Palmitoyl-CoA + oxidized [electron-transfer flavoprotein] <=> (2E)-Hexadecenoyl-CoA + Reduced electron-transferring flavoprotein (rxn51734)
- Palmitoyl-CoA + Malonyl-acyl-carrierprotein- <=> CoA + CO2 + 3-Oxostearoyl-[acp] (rxn51765)
- Palmitoyl-CoA + 1'-[1,2-di-(9Z,12Z-octadecadienoyl)-sn-glycero-3-phospho]-3'-[1-(9Z,12Z-octadecadienoyl)-sn-glycero-3-phospho]-glycerol <=> CoA + 1'-[1,2-di-(9Z,12Z-octadecadienoyl)-sn-glycero-3-phospho]-3'-[1-(9Z,12Z-octadecadienoyl)-2-hexadecanoyl-sn-glycero-3-phospho]-glycerol (rxn51772)
- Palmitoyl-CoA + 2-palmitoyl-trehalose <=> CoA + 2-O,3-O-dihexadecanoyl-alpha,alpha-trehalose (rxn51846)
- Palmitoyl-CoA + 1-Octanol <=> CoA + octyl hexadecanoyl (rxn51847)
- Palmitoyl-CoA + n-Decanol <=> CoA + decanyl hexadecanoate (rxn51855)
- Palmitoyl-CoA + 1-Nonanol <=> CoA + nonyl hexadecanoate (rxn51856)
- Palmitoyl-CoA + 1-eicosanol <=> CoA + eicosanyl hexadecanoate (rxn51857)
- Palmitoyl-CoA + 1-octadecanol <=> CoA + octadecanyl hexadecanoate (rxn51858)
- Palmitoyl-CoA + 1-tetradecanol <=> CoA + tetradecanyl hexadecanoate (rxn51859)
- 2 H+ + 2 Malonyl-CoA + Palmitoyl-CoA <=> 3 CoA + 2 CO2 + 4-hydroxy-6-pentadecylpyran-2-one (rxn51883)
- 3 H+ + 3 Malonyl-CoA + Palmitoyl-CoA <=> 4 CoA + 3 CO2 + 4-hydroxy-6-(2-oxoheptadecyl)pyran-2-one (rxn51885)
- 2 H+ + Malonyl-CoA + Palmitoyl-CoA + Methylmalonyl-CoA => 3 CoA + 2 CO2 + 4-hydroxy-5-methyl-6-pentadecylpyran-2-one (rxn51892)
- Palmitoyl-CoA + 1-heptadecanoyl-sn-glycero-3-phosphate <=> CoA + 1-heptadecanoyl-2-hexadecanoyl-sn-glycero-3-phosphate (rxn51909)
- O2 + 2 H+ + Palmitoyl-CoA + 2 Fe(II)-[cytochrome b5] <=> 2 H2O + (14E)-hexadec-14-enoyl-CoA + 2 Fe(III)-[cytochrome b5] (rxn52239)
- O2 + 2 H+ + Palmitoyl-CoA + 2 Fe(II)-[cytochrome b5] <=> 2 H2O + (14Z)-hexadec-14-enoyl-CoA + 2 Fe(III)-[cytochrome b5] (rxn52240)
- H2O + Palmitoyl-CoA => Adenosine 3-5-bisphosphate + 2 H+ + S-hexadecanoyl-4'-phosphopantetheine (rxn52871)
- Palmitoyl-CoA + Taurine <=> CoA + H+ + N-hexadecanoyl-taurine (rxn52890)
- Palmitoyl-CoA + Dopamine <=> CoA + H+ + N-hexadecanoyl-dopamine (rxn53137)
- Palmitoyl-CoA + Serotonin <=> CoA + H+ + N-hexadecanoyl-serotonin (rxn53139)
- O2 + 2-Oxoglutarate + Palmitoyl-CoA => CO2 + Succinate + 2-hydroxyhexadecanoyl-CoA (rxn53732)
- Palmitoyl-CoA + 13-cis-Retinol <=> CoA + 13-cis-retinyl hexadecanoate (rxn53865)
- Palmitoyl-CoA + Glycerophosphocholine <=> CoA + hexadecanoyl-sn-glycero-3-phosphocholine (rxn54034)
- Glycine + Palmitoyl-CoA <=> CoA + H+ + N-hexadecanoylglycine (rxn54490)
- Palmitoyl-CoA + N-terminal L-cysteinyl-[protein] <=> CoA + H+ + N-terminal N-hexadecanoyl-L-cysteinyl-[protein] (rxn54678)
- Palmitoyl-CoA + N-terminal L-cysteinyl-[protein]-C-terminal glycyl cholesterol ester <=> CoA + H+ + N-terminal N-hexadecanoyl-L-cysteinyl-[protein]-C-terminal glycyl cholesterol ester (rxn54688)
- Palmitoyl-CoA + L-lysyl-/S-(2E,6E,10E)-geranylgeranyl-L-cysteinyl-[protein] <=> CoA + H+ + N(6)-hexadecanoyl-L-lysyl-/S-(2E,6E,10E)-geranylgeranyl-L-cysteinyl-[protein] (rxn54728)
- Palmitoyl-CoA + N-terminal glycyl-[protein] <=> CoA + H+ + N-terminal N(6)-hexadecanoylglycyl-[protein] (rxn54736)
- Palmitoyl-CoA + Sphingoids <=> CoA + H+ + an N-hexadecanoyl-sphingoid base (rxn55062)
- Palmitoyl-CoA + sphinga-4E,14Z-dienine <=> CoA + H+ + N-hexadecanoyl-sphinga-4E,14Z-dienine (rxn55555)
- Palmitoyl-CoA + Phytosphingosine <=> CoA + H+ + N-hexadecanoyl-(4R)-hydroxysphinganine (rxn55582)
- Palmitoyl-CoA + a 2-acylglycerol <=> CoA + a 1-hexadecanoyl-2-acylglycerol (rxn55787)
- Palmitoyl-CoA + Glyceride <=> CoA + an hexadecanoyl-acylglycerol (rxn55788)
- Palmitoyl-CoA + 1-(10Z-heptadecenoyl)-sn-glycero-3-phosphoethanolamine <=> CoA + 1-(10Z-heptadecenoyl)-2-hexadecanoyl-sn-glycero-3-phosphoethanolamine (rxn55795)
- Palmitoyl-CoA + 4,8-sphingadienine <=> CoA + H+ + N-hexadecanoylsphinga-(4E,8E)-dienine (rxn55907)
- Palmitoyl-CoA + sphinga-(4E,8Z)-dienine <=> CoA + H+ + N-hexadecanoylsphinga-(4E,8Z)-dienine (rxn55908)
- Palmitoyl-CoA + 1,2-dihexanoylglycerol <=> CoA + 1,2-dihexanoyl-3-hexadecanoylglycerol (rxn56484)
- Palmitoyl-CoA + 3-Dehydrosphinganine <=> CoA + H+ + N-hexadecanoyl-3-oxosphinganine (rxn56909)
- Palmitoyl-CoA + 2-(9Z-octadecenoyl)-sn-glycero-3-phosphoethanolamine <=> CoA + 1-Hexadecanoyl-2-(9Z-octadecenoyl)-sn-glycero-3-phosphoethanolamine (rxn56954)
- Palmitoyl-CoA + L-1-Lysophosphatidylethanolamine <=> CoA + 1-hexadecanoyl-2-acyl-sn-glycero-3-phosphoethanolamine (rxn56955)
- NADPH + O2 + H+ + Palmitoyl-CoA => 2 H2O + NADP + 16:1-delta9-CoA (rxn58151)
- Palmitoyl-CoA + Sphingoids <=> CoA + H+ + an N-(palmitoyl)-sphingoid base (rxn58900)
- Palmitoyl-CoA + Protein-L-lysine <=> CoA + H+ + N-palmitoylglycoproteins (rxn60198)